Caption: The renin–angiotensin–aldosterone system (RAAS) is of major importance in the regulation of blood pressure and the maintenance of electrolyte balance in the body. Renin is produced in the kidneys when intracellular proteolytic enzymes act on its inactive precursor, prorenin. This enzyme catalyzes the bioconversion of angiotensinogen, an important intermediate protein in angiotensin I (Ang I), the first step in the RAAS pathway. Ang I mainly acts as a precursor for the generation of the other active peptides of the pathway. After the angiotensin-converting enzyme I (ACE1) converts Ang I to angiotensin II (Ang II), Ang II activates AT1R, causing vasoconstriction, triggering inflammation, and leading to oxidative stress. On the contrary, when this peptide interacts with AT2R, it promotes blood vessel dilation, inhibits cell proliferation, and exerts anti-oxidative effects. Aminopeptidase-A (AP-A) converts Ang II to angiotensin III (Ang III), which is then converted to angiotensin IV (Ang IV) with the help of Aminopeptidase-N (AP-N). The end result of this process is the enhancement of cognitive function while also facilitating cellular signal transmission. Angiotensin A (Ang A) is generated from the decarboxylation of Ang II, having both a hypertensive and hypotensive action. Angiotensin 1–9 (Ang 1–9) is generated from Ang I via angiotensin-converting enzyme 2 (ACE2) interacting with AT2R, and it bio-transforms into angiotensin 1–7 (Ang 1–7) through ACE1. Ang I can also be cleaved directly by NEP to form Ang 1–7. All of these bioactive peptides can be created via many different ways, as indicated in the figure and the main body of the review. Through decarboxylation of Ang II, Alamandine (ALA) is created, exerting cardioprotective, anti-inflammatory, and anti-fibrotic effects. Aldosterone, a hormone produced by the adrenal cortex, induces sodium and water retention and increases blood volume and blood pressure. Due to the complexity of the system, where many different parameters can be deregulated, the need to maintain the system in equilibrium becomes unprecedented
Paper: Structural and Computational Insights into the Angiotensin II Type 1 Receptor: Advances in Antagonist Design and Implications for Hypertension Therapy (2020–2024). Filippos Panteleimon Chatzipieris, et al. Biomolecules. 2026 Jan;16(1). PMC12839129, F1
Pathway figure: Renin–angiotensin–aldosterone system (RAAS) is of major importance in the regulation of blood pressure and the maintenance of electrolyte balance in the body
